Genomic Response to TGFB1 Dictates Failed Repair and Progression of Fibrotic Disease in the Obstructed Kidney
The Genomic Response to TGF-β1 Dictates Failed Repair and Progression of Fibrotic Disease in the Obstructed Kidney. Craig E. Higgins, et al. Front Cell Dev Biol. 2021;9:678524. PMC8284093, F10

KEGG p53 signaling. p53 is mobilized in response to various signals including DNA damage, oxidative stress and oncogene activation usually by phosphorylation by elements of the ATM/ATR pathway. p-p53 initiates transcription of target genes that result in cell cycle arrest (at both G1 and G2/M), acquisition of a senescent phenotype or apoptosis. SERPINE1 (PAI-1) and p21 are prominent members of both the cellular senescence () and p53 signaling pathways. TGF-β1 also activates p53 stimulating p53Ser9,15 phosphorylation and acetylation, promoting interactions with activated SMADs and subsequent binding of p53/SMAD3 complexes to the PAI-1 promoter in human renal tubular epithelial cells (). Consistent with a potential in vivo role for p53 and SMADs in TGF-β1-driven renal fibrosis, co-induction of pSMAD2/3, p53, p53Ser15 and the target growth arrest/senescence genes SERPINE1 and p21 are evident in the tubular epithelium of the obstructed kidney (e.g., ; ).

Possible Homo sapiens genes, matched automatically to the figure's text: E2F1, MYC, ATM, ATR, BAX, SIVA1, PIGS, AIFM2, CDK2, CD2, PERP, TSC2, PTEN, BID, MDM2, COP1, CASP9, CASP3, SERPINE1
